RHEA:66756: domoate(in) + ATP + H2O = domoate(out) + ADP + phosphate + H(+)

Left side:
- domoate [domoate(2−)] (inside): CHEBI:167470; formula C15H19NO6, charge -2; SMILES C/C(=C/C=C/[C@@H](C)C(=O)[O-])[C@H]1C[NH2+][C@H](C(=O)[O-])[C@H]1CC(=O)[O-]
- ATP [ATP(4−)]: CHEBI:30616; formula C10H12N5O13P3, charge -4; SMILES Nc1ncnc2c1ncn2[C@@H]1O[C@H](COP(=O)([O-])OP(=O)([O-])OP(=O)([O-])[O-])[C@@H](O)[C@H]1O
- H2O [water]: CHEBI:15377; formula H2O, charge 0; SMILES O
Right side:
- domoate [domoate(2−)] (outside): CHEBI:167470; formula C15H19NO6, charge -2; SMILES C/C(=C/C=C/[C@@H](C)C(=O)[O-])[C@H]1C[NH2+][C@H](C(=O)[O-])[C@H]1CC(=O)[O-]
- ADP [ADP(3−)]: CHEBI:456216; formula C10H12N5O10P2, charge -3; SMILES Nc1ncnc2c1ncn2[C@@H]1O[C@H](COP(=O)([O-])OP(=O)([O-])[O-])[C@@H](O)[C@H]1O
- phosphate [hydrogenphosphate]: CHEBI:43474; formula HO4P, charge -2; SMILES O=P([O-])([O-])O
- H(+) [hydron]: CHEBI:15378; formula H, charge 1; SMILES [H+]
Reaction SMILES (left to right): C/C(=C/C=C/[C@@H](C)C(=O)[O-])[C@H]1C[NH2+][C@H](C(=O)[O-])[C@H]1CC(=O)[O-].NC1=NC=NC2=C1N=CN2[C@@H]1O[C@H](COP(=O)([O-])OP(=O)([O-])OP(=O)([O-])[O-])[C@@H](O)[C@H]1O.[H]O[H]>>C/C(=C/C=C/[C@@H](C)C(=O)[O-])[C@H]1C[NH2+][C@H](C(=O)[O-])[C@H]1CC(=O)[O-].NC1=NC=NC2=C1N=CN2[C@@H]1O[C@H](COP(=O)([O-])OP(=O)([O-])[O-])[C@@H](O)[C@H]1O.O=P([O-])([O-])O.[H+]
Status: approved, transport across a membrane, chemically balanced.

Enzymes curated in Swiss-Prot (3 proteins, 3 organisms):
- Homo sapiens (Human): ABCC5, ATP-binding cassette sub-family C member 5 (O15440; physiological direction left-to-right; experimental; PMID:26515061)
- Mus musculus (Mouse): Abcc5, ATP-binding cassette sub-family C member 5 (Q9R1X5; by similarity)
- Rattus norvegicus (Rat): Abcc5, ATP-binding cassette sub-family C member 5 (Q9QYM0; physiological direction left-to-right; by similarity)

Literature: PMID:26515061
